Caption: Biosynthetic pathway of main essential oil monoterpene components and triterpenoids in P. cocos.
Paper: Comparative Studies on Polysaccharides, Triterpenoids, and Essential Oil from Fermented Mycelia and Cultivated Sclerotium of a Medicinal and Edible Mushroom, Poria Cocos. Dongdong Wang, et al. Molecules. 2020 Mar;25(6):1269. PMC7143991, F4
Pathway figure: Biosynthetic pathway of main essential oil monoterpene components and triterpenoids in P
